Autosomal dominant striatal degeneration
KEGG disease H01570
Category: Nervous system disease

Autosomal-dominant striatal degeneration (ADSD) is a rare autosomal-dominant movement disorder affecting the striatal part of the basal ganglia, with onset in the fourth to fifth decade. The main clinical features are mild, slowly progressive dysarthria and hypokinesia without any apparent reduction in life expectancy. Brain MRI shows distinctive lesions of the putamen and caudate nucleus appearing earlier than the onset of symptoms. Causal gene mutations are discovered in the cyclic nucleotide phosphodiesterase (PDE) genes.

Genes:
(ADSD1) PDE8B (phosphodiesterase 8B)
(ADSD2) PDE10A (phosphodiesterase 10A)

Pathways:
Purine metabolism (hsa00230)
cAMP signaling pathway (hsa04024)

Classification:
Human diseases in ICD-11 classification > 08 Diseases of the nervous system > Movement disorders > 8A0Y  Other specified movement disorders

Cross-references:
ICD-11: 8A0Y
MeSH: C563783
OMIM: 609161 616922

References:
Appenzeller S et al. Autosomal-dominant striatal degeneration is caused by a mutation in the phosphodiesterase 8B gene. Am J Hum Genet 86:83-7 (2010) doi:10.1016/j.ajhg.2009.12.003
Kuhlenbaumer G et al. Autosomal dominant striatal degeneration (ADSD): clinical description and mapping to 5q13-5q14. Neurology 62:2203-8 (2004) doi:10.1212/01.WNL.0000130485.89814.10
Barsottini OG et al. Familial striatal degeneration: New mutation and neuroimaging clues. Neurology 85:1816-8 (2015) doi:10.1212/WNL.0000000000002128
Azuma R et al. A novel mutation of PDE8B Gene in a Japanese family with autosomal-dominant striatal degeneration. Mov Disord 30:1964-7 (2015) PMID:26769607 [ADSD1]
Mencacci NE et al. De Novo Mutations in PDE10A Cause Childhood-Onset Chorea with Bilateral Striatal Lesions. Am J Hum Genet 98:763-71 (2016) PMID:27058447 [ADSD2]
